rspo2 (ZFIN:ZDB-GENE-060503-667)
GO-CAM causal activity model. Organism: Danio rerio.

Annotated activities:
- rspo2 acts causally upstream of or within pelvic fin development [PMID 25448983]
- rspo2 acts causally upstream of or within skeletal system development [PMID 25448983]
- rspo2 acts causally upstream of or within medial fin development [PMID 25448983]
- rspo2 acts causally upstream of or within dorsal fin development [PMID 25448983]
- rspo2 acts causally upstream of or within anal fin development [PMID 25448983]
- rspo2 acts causally upstream of or within caudal fin development [PMID 25448983]
- rspo2 acts causally upstream of or within pectoral fin development [PMID 25448983]